Awat2, acyl-CoA wax alcohol acyltransferase 2 (Mus musculus)

Lipid-related gene in the LIPID MAPS Proteome Database (LMP001259). Gene ID 245532. UniProt Q6E1M8.

Synonyms: 9430062J17Rik; ARAT; Dgat2l4; WS
Map Location: X C3 X
GO function: transferase activity, transferring acyl groups other than amino-acyl groups (IEA)
GO process: wax biosynthetic process (IDA)
GO component: endoplasmic reticulum membrane (IDA)
Domains: Diacylglycerol acyltransferase